Type: protein
Organism: Homo sapiens

Targets:
- [this protein] is a component of IPP complex (complex). PMID 16493410
- [this protein] up-regulates the activity of AKT (protein family) by phosphorylation at Ser473. PMID 11313365
- [this protein] up-regulates AKT (protein family) by phosphorylation at Ser473. PMID 9736715
- [this protein] up-regulates the activity of AKT1 by phosphorylation at Ser473. PMID 11313365
- [this protein] up-regulates AKT1 by phosphorylation at Ser473. PMID 9736715
- [this protein] up-regulates the activity of AKT2 by phosphorylation at Ser474. PMID 19460343
- [this protein] up-regulates the activity of [this protein] by phosphorylation at Ser343. PMID 11313365
- [this protein] up-regulates the activity of MYL12B by phosphorylation at Ser20, Thr19. PMID 11278951
- [this protein] up-regulates NACA by phosphorylation at Ser43. PMID 15299025
- [this protein] up-regulates NACA by phosphorylation at Ser1906. PMID 15299025
- [this protein] up-regulates the activity of PARVB by phosphorylation. PMID 15159419
- [this protein] up-regulates the activity of PPP1R14A by phosphorylation at Thr38. PMID 12144526
- [this protein] up-regulates the activity of PPP1R14B by phosphorylation at Thr57. PMID 12144526
- [this protein] up-regulates the activity of PPP1R14C by phosphorylation at Thr73. PMID 12804574
- [this protein] up-regulates the activity of SYNPO2 by phosphorylation. PMID 21643011
- [this protein] down-regulates CFL1 by phosphorylation at Ser3. PMID 18252715
- [this protein] down-regulates the activity of GSK3B by phosphorylation at Ser9. PMID 27683053
- [this protein] down-regulates the activity of PPP1R12A by phosphorylation at Thr710, Thr696, Thr500. PMID 12030846
- [this protein] down-regulates PPP1R12A by phosphorylation at Thr710, Thr696. PMID 12030846

Regulator: ILK
Identifier: Q13418
Protein name: Scaffold protein ILK